L-proline degradation into L-glutamate in Klebsiella aerogenes (Enterobacter aerogenes)

Class: Amino-acid degradation

Sub-pathway: L-glutamate from L-proline
Step 1 of 2: Bifunctional protein PutA, gene putA, UniProt O52485, EC 1.5.5.2, 1.2.1.88
  L-proline + a quinone = (S)-1-pyrroline-5-carboxylate + a quinol + H(+) [RHEA:23784]
  L-glutamate 5-semialdehyde + NAD(+) + H2O = L-glutamate + NADH + 2 H(+) [RHEA:30235]
  Cofactors: FAD
  Function: Oxidizes proline to glutamate for use as a carbon and nitrogen source. Also functions as a transcriptional repressor of the put operon.
  Evidence for the pathway: by similarity
Step 2 of 2: Bifunctional protein PutA, gene putA, UniProt O52485, EC 1.5.5.2, 1.2.1.88
  L-proline + a quinone = (S)-1-pyrroline-5-carboxylate + a quinol + H(+) [RHEA:23784]
  L-glutamate 5-semialdehyde + NAD(+) + H2O = L-glutamate + NADH + 2 H(+) [RHEA:30235]
  Cofactors: FAD
  Function: Oxidizes proline to glutamate for use as a carbon and nitrogen source. Also functions as a transcriptional repressor of the put operon.
  Evidence for the pathway: by similarity
